Caption: (a) Synthesis of UDP-L-FucNAc requires the sequential activity of enzymes CapE, CapF and CapG. The enzyme CapE is a bifunctional enzyme catalysing the 4,6-dehydration of UDP-D-GlcNAc and a subsequently C5-epimerization. CapF catalyses the C3-epimerization of the previous intermediate, followed by the reduction of the keto-sugar at position C4. CapG catalyses a C2-epimerization to yield the final product UDP-L-FucNAc. The asterisks indicate the chemical groups subjected to enzymatic modification. This pathway is adapted from previous mechanistic studies [,]. (b) Structure of the substrate analogue UDP-6N3-GlcNAc, where the hydroxyl group at C6 of the substrate is replaced by an azide substituent [].
Paper: Crystal structure of the capsular polysaccharide synthesizing protein CapE of Staphylococcus aureus. Takamitsu Miyafusa, et al. Biosci Rep. 2013;33(3):e00043. PMC3699295, Figure 1
Pathway figure: Crystal structure of the capsular polysaccharide synthesizing protein CapE of Staphylococcus aureus
